GW 7845
organism not stated, Comparative Toxicogenomics Database, MeSH C401311

Interactions in context:
- GW 7845 binds to and results in increased activity of PPARG protein (PMID 12670479, 17400580, 20519739)
